Biosynthesis of Ursodeoxycholic Acid (UDCA) and Lithocholic Acid (LCA) (bai operon) (SMP0587793)

Organism: Clostridium scindens
Category: Metabolite Pathway / Metabolic

Summary
The bai operon, responsible for bile acid metabolism, particularly the 7-α-dehydroxylation process, encodes a series of key enzymes involved in the transformation of primary bile acids like chenodeoxycholic acid (CDCA) into secondary bile acids such as lithocholic acid (LCA) and ultimately ursodeoxycholic acid (UDCA). This operon is activated by the presence of bile acids, which induce its expression, thereby facilitating the efficient utilization of these compounds by gut bacteria.The baiB gene encodes a bile acid-CoA ligase that activates bile acids by converting them into their CoA derivatives, a crucial step for subsequent enzymatic processing. Following this, baiF is responsible for encoding a bile acid-CoA hydrolase that removes the CoA group, yielding free bile acids necessary for further modifications. The gene baiC then encodes a 7-α-hydroxysteroid dehydratase, which catalyzes the conversion of bile acids at the C7 position, a key step in the 7-α-dehydroxylation pathway. Furthermore, baiE encodes a 7-α-dehydratase that facilitates the rate-limiting step of dehydroxylation, transforming intermediates into 3-oxo derivatives that will be later converted into LCA or UDCA.baiA additionally plays a role in converting 3-oxo bile acids back to their 7-dehydroxylated forms, aiding in the production of LCA. The subsequent enzymes, baiH and baiG, involve the complex series of transformations of the 3-oxo derivatives, ultimately leading to the biosynthesis of UDCA through a series of reductive steps facilitated by bai genes like baiN. In summary, the bai operon orchestrates a finely tuned series of enzymatic reactions that enable gut bacteria to efficiently metabolize endogenous bile acids, yielding bioactive secondary metabolites such as LCA and UDCA, which play significant roles in the modulation of lipid and glucose metabolism in the host

Compounds and other labels in the diagram
Bile Acid ; Chenodeoxycholic acid; Chenodeoxycholoyl-CoA; FAD; Isolithocholic acid; Lithocholic acid; Magnesium; NAD; NADH; NADP; NADPH; Promoter; Protein; Ursodeoxycholic acid